Reaction: Diacylglycerol(plasmodium,C16:0,C18:2) + CDP-choline = Phosphatidyl choline(plasmodium,C16:0,C18:2) + CMP
Not balanced or not checked.
Compounds:
- Diacylglycerol(plasmodium,C16:0,C18:2) (MNXM1092766; biggM:dag_pf_16_0_18_2)
- CDP-choline (MNXM1103046; chebi:58779), C14H25N4O11P2, charge -1, SMILES C[N+](C)(C)CCOP(=O)([O-])OP(=O)([O-])OC[C@H]1O[C@@H](N2C=CC(N)=NC2=O)[C@H](O)[C@@H]1O
- Phosphatidyl choline(plasmodium,C16:0,C18:2) (MNXM1093828; biggM:pchol_pf_16_0_18_2)
- CMP (MNXM1103302; chebi:60377), C9H12N3O8P, charge -2, SMILES NC1=NC(=O)N([C@@H]2O[C@H](COP(=O)([O-])[O-])[C@@H](O)[C@H]2O)C=C1

The same reaction in each source database:
- BiGG: CMP C9H12N3O8P + H+ + Phosphatidyl choline(plasmodium,C16:0,C18:2) = CDPcholine C14H25N4O11P2 + Diacylglycerol(plasmodium,C16:0,C18:2)

Names: Choline phosphotransferase(C16:0,C18:2)

Source identifiers: BiGG CEPTC_16_0_18_4
MetaNetX MNXR155198
